An enzyme class
Reactions measured:
- 2-Mercaptoethanesulfonate + Methylcobalamin <-> Cob(I)alamin + 2-(Methylthio)ethanesulfonate
- Methylcobalamin + 3-Mercaptopropionate <-> Cob(I)alamin + 3-(Methylthio)propionic acid

EC 2.1.1.247, methylated monomethylamine-specific corrinoid protein:CoM methyltransferase (SABIO-RK enzyme)
Class: Transferases > Transferring one-carbon groups > Methyltransferases